Reaction: UDP + H(+) + 4-(beta-D-glucosyloxy)benzoate = UDP-alpha-D-glucose + 4-hydroxybenzoate
Mass and charge balanced.
Compounds:
- UDP (MNXM1102128; chebi:58223), C9H11N2O12P2, charge -3, SMILES O=C1C=CN([C@@H]2O[C@H](COP(=O)([O-])OP(=O)([O-])[O-])[C@@H](O)[C@H]2O)C(=O)N1
- H(+) (MNXM1; mnx:PROTON), H, charge 1, SMILES [H+]
- 4-(beta-D-glucosyloxy)benzoate (MNXM3859; chebi:11935), C13H15O8, charge -1, SMILES O=C([O-])C1=CC=C(O[C@@H]2O[C@H](CO)[C@@H](O)[C@H](O)[C@H]2O)C=C1
- UDP-alpha-D-glucose (MNXM1364019; chebi:58885), C15H22N2O17P2, charge -2, SMILES O=C1C=CN([C@@H]2O[C@H](COP(=O)([O-])OP(=O)([O-])O[C@H]3O[C@H](CO)[C@@H](O)[C@H](O)[C@H]3O)[C@@H](O)[C@H]2O)C(=O)N1
- 4-hydroxybenzoate (MNXM164; chebi:17879), C7H5O3, charge -1, SMILES O=C([O-])C1=CC=C(O)C=C1

The same reaction in each source database:
- KEGG: UDP-glucose + 4-Hydroxybenzoate <=> UDP + 4-(beta-D-Glucosyloxy)benzoate
- MetaCyc: UDP-alpha-D-glucose + 4-hydroxybenzoate => 4-(beta-D-glucosyloxy)benzoate + UDP + H+
- Rhea: 4-hydroxybenzoate + UDP-alpha-D-glucose = 4-(beta-D-glucosyloxy)benzoate + UDP + H(+)
- ModelSEED: UDP-glucose + 4-Hydroxybenzoate = UDP + 4-(beta-D-Glucosyloxy)benzoate
- ModelSEED: 4-Hydroxybenzoate + UDP-GLUCOSE = UDP + 4-(beta-D-Glucosyloxy)benzoate

Names: UDP-glucose:4-hydroxybenzoate 4-O-beta-D-glucosyltransferase; 4-hydroxybenzoate 4-O-beta-D-glucosyltransferase; HBA glucosyltransferase; PHB glucosyltransferase; PHB-O-glucosyltransferase; R01304; UDP-glucose:4-(beta-D-glucopyranosyloxy)benzoic acid glucosyltransferase; UDPglucose:4-hydroxybenzoate 4-O-beta-D-glucosyltransferase; p-hydroxybenzoate glucosyltransferase; uridine diphosphoglucose-4-hydroxybenzoate glucosyltransferase; 2.4.1.194-RXN.c
EC numbers: 2.4.1.194 (4-hydroxybenzoate 4-O-beta-D-glucosyltransferase)
Source identifiers: KEGG R01304, MetaCyc 2.4.1.194-RXN, Rhea 15153, ModelSEED rxn00967, ModelSEED rxn17553
MetaNetX MNXR152053
